MNXR122863: 1.3.1.9-RXN.c.araexp.Cis-vaccenoyl-ACPs_cis-vaccen-2-enoyl-ACPs

Reaction: NADH (MNXM10) + a (2E,11Z)-octadeca-2,11-dienoyl-[acp] (MNXM11119) + H(+) (MNXM1) = a cis-vaccenoyl-[acp] (MNXM726717) + NAD(+) (MNXM8)
Mass and charge balanced.
EC numbers: 1.3.1.9 (enoyl-[acyl-carrier-protein] reductase (NADH))

The same reaction in each source database:
- MetaCyc RXN-9558: a cis-vaccenoyl-[acp] + NAD+ <= a (2E,11Z)-octadeca-2,11-dienoyl-[acp] + NADH + H+
- ModelSEED rxn37651 (1.3.1.9-RXN.c.araexp.Cis-vaccenoyl-ACPs_cis-vaccen-2-enoyl-ACPs): NAD + Cis-vaccenoyl-ACPs = NADH + H+ + a cis-vaccen-2-enoyl-[acp]
